Organism: Nitrosomonas europaea (strain ATCC 19718 / CIP 103999 / KCTC 2705 / NBRC 14298)

Sub-pathway: D-ribose 5-phosphate from D-ribulose 5-phosphate (non-oxidative stage)
Step 1 of 1: Ribose-5-phosphate isomerase A, gene rpiA (NE1743), UniProt Q82TX6, EC 5.3.1.6
  aldehydo-D-ribose 5-phosphate = D-ribulose 5-phosphate [RHEA:14657]
  Evidence for the pathway: by sequence model

Pathway: pentose phosphate pathway (carbohydrate degradation) in Nitrosomonas europaea (strain ATCC 19718 / CIP 103999 / KCTC 2705 / NBRC 14298).
